Furfural
KEGG compound C14279
Also called: 2-Furaldehyde

## Properties
- Formula: C5H4O2
- Exact mass: 96.0211
- Mol weight: 96.08

## Reactions
- Furfural + H2O + Oxygen <=> 2-Furoate + Hydrogen peroxide (R10212)
- Furfural + NADH + H+ <=> Furfuryl alcohol + NAD+ (R10217, EC 1.1.1.-)

## Pathways
- Furfural degradation (map00365)
- Metabolic pathways (map01100)
- Microbial metabolism in diverse environments (map01120)

## Cross-references
- CAS: 98-01-1
- PubChem: 17395279
- ChEBI: 34768
- KNApSAcK: C00030331
- PDB-CCD: FU2[PDBj]
- J-GLOBAL: J3.981K
